Regulator: CCT128930
Type: chemical
Organism: Homo sapiens
Identifier: CID:17751819

Targets:
1. CCT128930 (chemical) down-regulates AKT2 by chemical inhibition. Other